gramicidin S biosynthetic gene cluster from Aneurinibacillus migulanus (MIBiG BGC0002122)

Organism: Aneurinibacillus migulanus (NCBI taxon 47500)
Biosynthetic class: NRPS, Type I
Locus: LGUG01000004.1, positions 3284920-3341639. Evidence linking the locus to the compound: Knock-out studies
Annotation: completeness unknown, quality questionable.

Compounds
- gramicidin S: bioactivity: antibacterial at 3.9 µg/mL

Genes, in cluster order
- AF333_17590 (KON98594.1): histidine kinase. predicted role: regulatory
- AF333_17595 (KON97020.1): hypothetical protein
- AF333_17600 (KON97021.1): cyclase
- AF333_17605 (KON97022.1): aspartate racemase
- AF333_17610 (KON98595.1): elongation factor 3. predicted role: transport
- AF333_17615 (KON98596.1): aminopeptidase
- AF333_17620 (KON97023.1): NADPH--cytochrome P450 reductase. predicted role: biosynthetic, additional; domains p450
- AF333_17625 (KON97024.1): hypothetical protein
- AF333_17630 (KON97025.1): hypothetical protein
- AF333_17635 (KON97026.1): PhoP family transcriptional regulator. predicted role: regulatory
- AF333_17640 (KON97027.1): hypothetical protein. predicted role: regulatory
- AF333_17645 (KON97028.1): phenylalanine racemase. predicted role: biosynthetic; domain order NRPS-COM_Nterm - Condensation_DCL - AMP-binding - PCP - Condensation_LCL - AMP-binding - PCP - Condensation_LCL - AMP-binding - PCP - Condensation_LCL - AMP-binding - PCP - Thioesterase
- AF333_17650 (KON97029.1): phenylalanine racemase. predicted role: biosynthetic; domain order AMP-binding - PCP - Epimerization - TIGR01720
- AF333_17655 (KON97030.1): gramicidin dehydrogenase. predicted role: biosynthetic, additional; domain order Thioesterase
- AF333_17665 (KON98597.1): hypothetical protein
- AF333_17670 (KON97031.1): multidrug ABC transporter permease
- AF333_17675 (KON97032.1): ABC transporter permease
- AF333_17680 (KON97033.1): bacitracin ABC transporter ATP-binding protein. predicted role: transport
- AF333_17685 (KON97034.1): DNA-binding protein. predicted role: regulatory
- AF333_17690 (KON97035.1): histidine kinase. predicted role: regulatory
- AF333_17695 (KON97036.1): TetR family transcriptional regulator. predicted role: regulatory
- AF333_17700 (KON97037.1): membrane protein
- AF333_17705 (KON97038.1): streptothricin acetyltransferase
- AF333_17710 (KON97039.1): hypothetical protein
- AF333_17720 (KON97040.1): hypothetical protein. predicted role: other
- AF333_17725 (KON97041.1): hypothetical protein
- AF333_17730 (KON98598.1): hypothetical protein. predicted role: biosynthetic, additional; domains PF00881
- AF333_17735 (KON98599.1): hypothetical protein
- AF333_17740 (KON97042.1): serine protease. predicted role: biosynthetic, additional; domains Peptidase_S8
- AF333_17745 (KON97043.1): hypothetical protein
- AF333_17750 (KON97044.1): hypothetical protein
- AF333_17755 (KON97045.1): hypothetical protein

References: PMID 17720841, doi:10.1128/AEM.00881-07, doi:10.1007/s10096-016-2595-y